Organism: Homo sapiens

Steps (the source gives no order):

Step 1. Defective EXT1 (in EXT1:EXT2) does not transfer GlcA to heparan
Failed reaction: it does not take place, and no products form. Normal inputs: UDP-GlcA + Heparan(2)-PGs
Location: Golgi lumen
Defective catalyst: EXT1 mutants:EXT2 [Golgi membrane], lacking its normal N-acetylglucosaminyl-proteoglycan 4-beta-glucuronosyltransferase activity (EC 2.4.1.225)
Exostosin 1 and 2 (EXT1 and 2) are dual-specific glycosyltransferases required to form heparan sulfate (HS) which is involved in regulating various body functions during development, homeostasis and pathology including blood clotting, angiogenesis and metastasis of cancer cells. They are able to transfer N-acetylglucosamine (GlcNAc) and glucuronate (GlcA) to HS during its synthesis. Defects in EXT1 can cause hereditary multiple exostoses 1 (MIM:133700), an autosomal dominant disorder characterised by multiple projections of bone capped by cartilage resulting in deformed legs, forearms and hands (Petersen 1989). Trichorhinophalangeal syndrome, type II (TRPS2 aka Langer-Giedion syndrome, LGS) is a disorder that combines the clinical features of trichorhinophalangeal syndrome type I (TRPS1, MIM:190350) and multiple exostoses type I, caused by mutations in the TRPS1 and EXT1 genes, respectively (Langer et al. 1984, Ludecke et al. 1995; not annotated here). Defects in EXT1 such as frameshift mutations S478Lfs*43 and p.K177Efs*9 may also be responsible for chondrosarcoma (CHDS; MIM:215300) (Hecht et al. 1997; not annotated here).
Mutations that cause multiple exostoses 1 include L490Rfs*9, G198Afs*54, R339L, G339D and R340C (Ahn et al. 1995, Hecht et al. 1997, McCormick et al. 1998, Cheung et al. 2001, Xu et al. 1999).
Where:
  UDP-GlcA = UDP-alpha-D-glucuronate(3-)
  Heparan(2)-PGs = any of Heparan(2)-AGRN, Heparan(2)-GPC1, Heparan(2)-GPC2, Heparan(2)-GPC3, Heparan(2)-GPC4, Heparan(2)-GPC5, Heparan(2)-GPC6, Heparan(2)-HSPG2, Heparan(2)-SDC1, Heparan(2)-SDC2, Heparan(2)-SDC3, Heparan(2)-SDC4
  Heparan(2)-AGRN: with O-xylosyl-L-serine
  Heparan(2)-GPC1: with O-xylosyl-L-serine
  Heparan(2)-GPC2: with O-xylosyl-L-serine
  Heparan(2)-GPC3: with O-xylosyl-L-serine
  Heparan(2)-GPC4: with O-xylosyl-L-serine
  Heparan(2)-GPC5: with O-xylosyl-L-serine
  Heparan(2)-GPC6: with O-xylosyl-L-serine
  Heparan(2)-HSPG2: with O-xylosyl-L-serine
  Heparan(2)-SDC1: with O-xylosyl-L-serine
  Heparan(2)-SDC2: with O-xylosyl-L-serine
  Heparan(2)-SDC3: with O-xylosyl-L-serine
  Heparan(2)-SDC4: with O-xylosyl-L-serine
  EXT1 mutants:EXT2 = complex of EXT2, EXT1 mutants
  EXT1 mutants = any of EXT1 L490Rfs*9, EXT1 G339D, EXT1 G198Afs*54, EXT1 R339L, EXT1 R340C
  EXT1 L490Rfs*9: with Replacement of residues 490 to 497 by RSLSPSQC
  EXT1 G198Afs*54: with Replacement of residues 198 to 250 by ALGLTTPRTWGLTSARRCWPKPASVLKTSDPTLMFLFPSFLRIIPGQEGRGGF
References, PMID: 9620772, 11391482, 6496574, 7550340, 7711731, 8981950, 10480354

Step 2. Defective EXT1 (in EXT1:EXT2) does not transfer GlcNAc to the heparan chain
Failed reaction: it does not take place, and no products form. Normal inputs: UDP-GlcNAc + Heparan(1)-PGs
Location: Golgi lumen
Defective catalyst: EXT1 mutants:EXT2 [Golgi membrane], lacking its normal glucuronosyl-N-acetylglucosaminyl-proteoglycan 4-alpha-N-acetylglucosaminyltransferase activity (EC 2.4.1.224)
Exostosin 1 and 2 (EXT1 and 2) are dual-specific glycosyltransferases required to form heparan sulfate (HS) which is involved in regulating variousbody functions during development, homeostasis and pathology including blood clotting, angiogenesis and metastasis of cancer cells. They are able to transfer N-acetylglucosamine (GlcNAc) and glucuronate (GlcA) to HS during its synthesis. Defects in EXT1 can cause hereditary multiple exostoses 1 (MIM:133700), an autosomal dominant disorder characterised by multiple projections of bone capped by cartilage resulting in deformed legs, forearms and hands (Petersen 1989). Trichorhinophalangeal syndrome, type II (TRPS2 aka Langer-Giedion syndrome, LGS) is a disorder that combines the clinical features of trichorhinophalangeal syndrome type I (TRPS1, MIM:190350) and multiple exostoses type I, caused by mutations in the TRPS1 and EXT1 genes, respectively (Langer et al. 1984, Ludecke et al. 1995; not annotated here). Defects in EXT1 such as frameshift mutations S478Lfs*43 and p.K177Efs*9 may also be responsible for chondrosarcoma (CHDS; MIM:215300) (Hecht et al. 1997; not annotated here).
Mutations that cause multiple exostoses 1 include L490Rfs*9, G198Afs*54, R339L, G339D and R340C (Ahn et al. 1995, Hecht et al. 1997, McCormick et al. 1998, Cheung et al. 2001, Xu et al. 1999).
Where:
  UDP-GlcNAc = UDP-N-acetyl-alpha-D-glucosamine(2-)
  Heparan(1)-PGs = any of Heparan(1)-AGRN, Heparan(1)-GPC1, Heparan(1)-GPC2, Heparan(1)-GPC3, Heparan(1)-GPC4, Heparan(1)-GPC5, Heparan(1)-GPC6, Heparan(1)-HSPG2, Heparan(1)-SDC1, Heparan(1)-SDC2, Heparan(1)-SDC3, Heparan(1)-SDC4
  Heparan(1)-AGRN: with O-xylosyl-L-serine
  Heparan(1)-GPC1: with O-xylosyl-L-serine
  Heparan(1)-GPC2: with O-xylosyl-L-serine
  Heparan(1)-GPC3: with O-xylosyl-L-serine
  Heparan(1)-GPC4: with O-xylosyl-L-serine
  Heparan(1)-GPC5: with O-xylosyl-L-serine
  Heparan(1)-GPC6: with O-xylosyl-L-serine
  Heparan(1)-HSPG2: with O-xylosyl-L-serine
  Heparan(1)-SDC1: with O-xylosyl-L-serine
  Heparan(1)-SDC2: with O-xylosyl-L-serine
  Heparan(1)-SDC3: with O-xylosyl-L-serine
  Heparan(1)-SDC4: with O-xylosyl-L-serine
References, PMID: 9620772, 11391482, 6496574, 7550340, 7711731, 8981950, 10480354

Step 3. Defective EXT1 (in EXT1:EXT2) does not transfer GlcA to heparan
Failed reaction: it does not take place, and no products form. Normal inputs: UDP-GlcA + Heparan-PGs
Location: Golgi lumen
Defective catalyst: EXT1 mutants:EXT2 [Golgi membrane], lacking its normal N-acetylglucosaminyl-proteoglycan 4-beta-glucuronosyltransferase activity (EC 2.4.1.225)
Exostosin 1 and 2 (EXT1 and 2) are dual-specific glycosyltransferases required to form heparan sulfate (HS) which is involved in regulating various body functions during development, homeostasis and pathology including blood clotting, angiogenesis and metastasis of cancer cells. They are able to transfer N-acetylglucosamine (GlcNAc) and glucuronate (GlcA) to HS during its synthesis. Defects in EXT1 can cause hereditary multiple exostoses 1 (MIM:133700), an autosomal dominant disorder characterised by multiple projections of bone capped by cartilage resulting in deformed legs, forearms and hands (Petersen 1989). Trichorhinophalangeal syndrome, type II (TRPS2 aka Langer-Giedion syndrome, LGS) is a disorder that combines the clinical features of trichorhinophalangeal syndrome type I (TRPS1, MIM:190350) and multiple exostoses type I, caused by mutations in the TRPS1 and EXT1 genes, respectively (Langer et al. 1984, Ludecke et al. 1995; not annotated here). Defects in EXT1 such as frameshift mutations S478Lfs*43 and p.K177Efs*9 may also be responsible for chondrosarcoma (CHDS; MIM:215300) (Hecht et al. 1997; not annotated here).
Mutations that cause multiple exostoses 1 include L490Rfs*9, G198Afs*54, R339L, G339D and R340C (Ahn et al. 1995, Hecht et al. 1997, McCormick et al. 1998, Cheung et al. 2001, Xu et al. 1999).
Where:
  Heparan-PGs = any of Heparan-AGRN, Heparan-GPC1, Heparan-GPC2, Heparan-GPC3, Heparan-GPC4, Heparan-GPC5, Heparan-GPC6, Heparan-HSPG2, Heparan-SDC1, Heparan-SDC2, Heparan-SDC3, Heparan-SDC4
  Heparan-AGRN: with O-xylosyl-L-serine
  Heparan-GPC1: with O-xylosyl-L-serine
  Heparan-GPC2: with O-xylosyl-L-serine
  Heparan-GPC3: with O-xylosyl-L-serine
  Heparan-GPC4: with O-xylosyl-L-serine
  Heparan-GPC5: with O-xylosyl-L-serine
  Heparan-GPC6: with O-xylosyl-L-serine
  Heparan-HSPG2: with O-xylosyl-L-serine
  Heparan-SDC1: with O-xylosyl-L-serine
  Heparan-SDC2: with O-xylosyl-L-serine
  Heparan-SDC3: with O-xylosyl-L-serine
  Heparan-SDC4: with O-xylosyl-L-serine
References, PMID: 9620772, 11391482, 6496574, 7550340, 7711731, 8981950, 10480354

Members (14): AGRN, EXT1, EXT2, GPC1, GPC2, GPC3, GPC4, GPC5, GPC6, HSPG2, SDC1, SDC2, SDC3, SDC4

Pathway: Defective EXT1 causes exostoses 1, TRPS2 and CHDS
Reactome R-HSA-3656253

Parent pathway: Diseases associated with glycosaminoglycan metabolism

Heparan sulfate (HS) is involved in regulating various body functions functions during development, homeostasis and pathology including blood clotting, angiogenesis and metastasis of cancer cells. Exostosin 1 and 2 (EXT1 and 2) glycosyltransferases are required to form HS. They are able to transfer N-acetylglucosamine (GlcNAc) and glucuronate (GlcA) to HS during its synthesis. The functional form of these enzymes appears to be a complex of the two located on the Golgi membrane. Defects in either EXT1 or EXT2 can cause hereditary multiple exostoses 1 (Petersen 1989) and 2 (McGaughran et al. 1995) respectively (MIM:133700 and MIM:133701), autosomal dominant disorders characterized by multiple projections of bone capped by cartilage resulting in deformed legs, forearms and hands. Trichorhinophalangeal syndrome, type II (TRPS2 aka Langer-Giedion syndrome, LGS) is a disorder that combines the clinical features of trichorhinophalangeal syndrome type I (TRPS1, MIM:190350) and multiple exostoses type I, caused by mutations in the TRPS1 and EXT1 genes, respectively (Langer et al. 1984, Ludecke et al. 1995). Defects in EXT1 may also be responsible for chondrosarcoma (CHDS; MIM:215300) (Schajowicz & Bessone 1967, Hecht et al. 1995).
References, PMID: 8558565, 6496574, 7726168, 7711731, 6015756, 2783565